Proposed molecular mechanisms of ANGPTL7 in CLAN formation in TM cells
ANGPTL7 is transcriptionally regulated by SP1 and modulates glucocorticoid-induced cross-linked actin networks in trabecular meshwork cells via the RhoA/ROCK pathway. Mengsha Sun, et al. Cell Death Discov. 2022;8:50. PMC8826420, F7

ANGPTL7 expression is induced by SP1 initiation and activates the RhoA/ROCK signaling pathway to promote CLAN formation in TM cells.

Candidate Homo sapiens genes, from OCR of the figure and alias matching: SP1, RHOA, ANGPTL7
